MSANTD3
Organism: Homo sapiens
Identifier: Q96H12
Protein name: Myb/SANT-like DNA-binding domain-containing protein 3

Regulation collected from pathway and interaction resources:
- AR (Androgen receptor) regulates transcription of MSANTD3 [HTRIdb; PMID 20610535]

Intercellular roles and location: intracellular